Curated chemical-gene interactions, Comparative Toxicogenomics Database (part 10 of 41)
Organism: Mus musculus

- [the compound co-treated with IFNA2 protein alternative form] affects the expression of CPT1A mRNA (PMID 31299271)
- [the compound co-treated with naringin] results in decreased expression of CPT1A mRNA (PMID 22198281)
- [the compound co-treated with Streptozocin] results in decreased expression of CPT1A mRNA (PMID 29988851)
- [the compound co-treated with Sucrose] affects the expression of CPT1A mRNA (PMID 25909471)
- [the compound co-treated with Vinyl Chloride] results in increased expression of CPT1A protein (PMID 36892438)
- the compound inhibits the reaction [2,2',4,4'-tetrabromodiphenyl ether results in increased expression of CPT1A mRNA] (PMID 29523931)
- the compound inhibits the reaction [endosulfan sulfate results in increased expression of CPT1A mRNA] (PMID 33070067)
- the compound inhibits the reaction [Tetrachlorodibenzodioxin results in decreased expression of CPT1A mRNA] (PMID 27713108)
- the compound promotes the reaction [perfluorooctanoic acid results in increased expression of CPT1A mRNA] (PMID 30711707)
- Escin inhibits the reaction [the compound results in decreased expression of CPT1A mRNA] (PMID 36905866)
- flavangenol inhibits the reaction [the compound results in decreased expression of CPT1A mRNA] (PMID 22227333)
- gastrodin inhibits the reaction [the compound results in decreased expression of CPT1A mRNA] (PMID 26634892)
- Glucagon analog inhibits the reaction [[the compound co-treated with Streptozocin] results in decreased expression of CPT1A mRNA] (PMID 29988851)
- neohesperidin inhibits the reaction [the compound results in decreased expression of CPT1A mRNA] (PMID 28554169, 32759940)
- NFE2L2 protein affects the reaction [Escin inhibits the reaction [the compound results in decreased expression of CPT1A mRNA]] (PMID 36905866)
- nuciferine inhibits the reaction [the compound results in decreased expression of CPT1A mRNA] (PMID 35755273)
- perfluorooctane sulfonic acid inhibits the reaction [the compound results in increased expression of CPT1A protein] (PMID 32979393)
- Plant Extracts inhibits the reaction [the compound results in decreased expression of CPT1A mRNA] (PMID 22967722)
- [Resveratrol co-treated with the compound] results in increased expression of CPT1A mRNA (PMID 26423427)
- SIRT6 protein affects the reaction [the compound results in increased expression of CPT1A protein] (PMID 35798905)
- Tamoxifen inhibits the reaction [the compound results in increased expression of CPT1A mRNA] (PMID 23038002)
- tectorigenin inhibits the reaction [the compound results in decreased expression of CPT1A mRNA] (PMID 35390440)
- Tetrachlorodibenzodioxin inhibits the reaction [the compound results in increased expression of CPT1A mRNA] (PMID 27713108)
- torularhodin inhibits the reaction [the compound results in decreased expression of CPT1A protein] (PMID 36234935)
- [the compound co-treated with Dietary Sugars] results in decreased expression of CPT1B mRNA (PMID 28611668)
- [the compound co-treated with perfluoro-n-nonanoic acid] results in increased expression of CPT1B mRNA (PMID 33483757)
- [the compound co-treated with perfluorooctane sulfonic acid] results in increased expression of CPT1B mRNA (PMID 32979393)
- [INT 131 co-treated with the compound co-treated with Dietary Sugars] results in increased expression of CPT1B mRNA (PMID 28611668)
- INT 131 inhibits the reaction [[the compound co-treated with Dietary Sugars] results in decreased expression of CPT1B mRNA] (PMID 28611668)
- [Rosiglitazone co-treated with the compound co-treated with Dietary Sugars] results in increased expression of CPT1B mRNA (PMID 28611668)
- Rosiglitazone inhibits the reaction [[the compound co-treated with Dietary Sugars] results in decreased expression of CPT1B mRNA] (PMID 28611668)
- [the compound co-treated with 2,4,5,2',4',5'-hexachlorobiphenyl] results in decreased expression of CPT2 mRNA (PMID 23618531)
- Escin inhibits the reaction [the compound results in decreased expression of CPT2 mRNA] (PMID 36905866)
- NFE2L2 protein affects the reaction [Escin inhibits the reaction [the compound results in decreased expression of CPT2 mRNA]] (PMID 36905866)
- CREB1 protein affects the reaction [[Streptozocin co-treated with the compound] results in increased expression of FN1 protein] (PMID 27292126)
- [DUSP8 protein affects the susceptibility to the compound] which affects the expression of CREB1 mRNA (PMID 32780722)
- HDAC3 protein affects the reaction [[Streptozocin co-treated with the compound] results in increased expression of CREB1 protein] (PMID 27292126)
- MIR10A mRNA affects the reaction [[Streptozocin co-treated with the compound] results in increased expression of CREB1 protein] (PMID 27292126)
- [RAPGEF3 protein affects the susceptibility to the compound] which affects the phosphorylation of CREB1 protein (PMID 27381457)
- [Streptozocin co-treated with the compound] results in increased expression of CREB1 protein (PMID 27292126)
- Rimonabant inhibits the reaction [the compound results in increased expression of CREB3L2 mRNA] (PMID 19030233)
- CRH protein affects the reaction [[DUSP8 protein affects the susceptibility to the compound] which affects the abundance of Corticosterone] (PMID 32780722)
- [DUSP8 protein affects the susceptibility to the compound] which affects the expression of CRHR1 mRNA (PMID 32780722)
- [the compound co-treated with Dietary Sucrose] results in increased expression of CRK protein (PMID 39910959)
- Diethylhexyl Phthalate promotes the reaction [[Streptozocin co-treated with the compound] results in increased expression of CRP protein] (PMID 33484791)
- [Streptozocin co-treated with the compound] results in increased expression of CRP protein (PMID 33484791)
- [decabromobiphenyl ether co-treated with the compound] results in decreased expression of CRTC2 mRNA (PMID 30468867)
- IL22 protein affects the reaction [the compound affects the expression of CRTC2 mRNA] (PMID 26064446)
- 3,4,3',4'-tetrachlorobiphenyl inhibits the reaction [the compound results in increased expression of CRY2 mRNA] (PMID 19467301)
- Diethylhexyl Phthalate inhibits the reaction [[Streptozocin co-treated with the compound] results in increased expression of CRYBB3 mRNA] (PMID 33484791)
- [Streptozocin co-treated with the compound] results in increased expression of CRYBB3 mRNA (PMID 33484791)
- AM 251 inhibits the reaction [the compound results in decreased expression of CS mRNA] (PMID 26847930)
- [caffeic acid phenethyl ester co-treated with the compound] results in increased activity of CS protein (PMID 28223344)
- [caffeic acid phenethyl ester co-treated with the compound] results in increased expression of CS mRNA (PMID 28223344)
- celastrol inhibits the reaction [the compound results in increased expression of CS mRNA] (PMID 35679966)
- [the compound co-treated with Dietary Sucrose co-treated with 9,10-Dimethyl-1,2-benzanthracene] results in increased expression of CS protein (PMID 39910959)
- [the compound co-treated with Dietary Sucrose] results in increased expression of CS protein (PMID 39910959)
- [N-palmitoylsphingosine co-treated with the compound] results in decreased activity of CS protein (PMID 28223344)
- NR1H4 protein affects the reaction [[caffeic acid phenethyl ester co-treated with the compound] results in increased activity of CS protein] (PMID 28223344)
- NR1H4 protein affects the reaction [[caffeic acid phenethyl ester co-treated with the compound] results in increased expression of CS mRNA] (PMID 28223344)
- ursodoxicoltaurine inhibits the reaction [[N-palmitoylsphingosine co-treated with the compound] results in decreased activity of CS protein] (PMID 28223344)
- [the compound co-treated with Quercetin] affects the expression of CSAD mRNA (PMID 25047408)
- Rimonabant inhibits the reaction [the compound results in increased expression of CSDE1 mRNA] (PMID 19030233)
- [the compound co-treated with Choline deficiency] results in increased expression of CSF1 protein (PMID 29246445)
- [PANX1 gene mutant form affects the susceptibility to [the compound co-treated with Choline deficiency]] which results in decreased expression of CSF2 protein (PMID 29246445)
- [the compound co-treated with Choline deficiency] results in increased expression of CSF3 protein (PMID 29246445)
- PANX1 gene mutant form inhibits the reaction [[the compound co-treated with Choline deficiency] results in increased expression of CSF3 protein] (PMID 29246445)
- [Streptozocin co-treated with the compound co-treated with Diethylhexyl Phthalate] results in increased expression of CSN1S2A mRNA (PMID 33484791)
- [the compound co-treated with Dietary Sucrose] results in decreased expression of CSNK1E mRNA (PMID 28433925)
- [the compound co-treated with Dietary Sucrose] results in decreased expression of CSRP1 protein (PMID 39910959)
- 3,4,3',4'-tetrachlorobiphenyl inhibits the reaction [the compound results in increased expression of CSRP2 mRNA] (PMID 19467301)
- [the compound co-treated with Vinyl Chloride] affects the expression of CST3 protein (PMID 36892438)
- Diethylhexyl Phthalate inhibits the reaction [[Streptozocin co-treated with the compound] results in increased expression of CSTDC5 mRNA] (PMID 33484791)
- [Streptozocin co-treated with the compound] results in increased expression of CSTDC5 mRNA (PMID 33484791)
- [Streptozocin co-treated with the compound] affects the expression of CTH mRNA (PMID 29127188)
- [Diethylnitrosamine co-treated with the compound] results in increased expression of and results in increased phosphorylation of CTNNB1 protein (PMID 30826251)
- [Diethylnitrosamine promotes the reaction [TGFB1 protein affects the susceptibility to the compound]] which results in increased expression of CTNNB1 protein (PMID 30826251)
- [TGFB1 protein affects the susceptibility to the compound] which results in increased expression of CTNNB1 protein (PMID 30826251)
- nuciferine inhibits the reaction [the compound results in increased expression of CTNND1 protein] (PMID 38006352)
- 4-(4-fluorophenyl)sulfonyl-5-methylthio-2-phenyloxazole analog inhibits the reaction [the compound results in decreased expression of CTSA mRNA] (PMID 29650965)
- 4-(4-fluorophenyl)sulfonyl-5-methylthio-2-phenyloxazole analog inhibits the reaction [the compound results in decreased expression of CTSD mRNA] (PMID 29650965)
- nuciferine inhibits the reaction [the compound results in decreased expression of CTSD mRNA] (PMID 35755273)
- nuciferine inhibits the reaction [the compound results in decreased expression of CTSD protein] (PMID 35755273)
- 3,4,3',4'-tetrachlorobiphenyl inhibits the reaction [the compound results in increased expression of CTSH mRNA] (PMID 19467301)
- [the compound co-treated with Dietary Sucrose] results in decreased expression of CTSL protein (PMID 39910959)
- [the compound co-treated with Cholesterol, Dietary] results in increased expression of CTSS mRNA (PMID 20835264)
- [the compound co-treated with Cholesterol, Dietary] results in increased expression of CTSS protein (PMID 20835264)
- [the compound co-treated with Choline deficiency] results in increased expression of CTSS mRNA (PMID 29246445)
- Diethylhexyl Phthalate promotes the reaction [the compound results in increased expression of CTSS mRNA] (PMID 34303773)
- PANX1 gene mutant form inhibits the reaction [[the compound co-treated with Choline deficiency] results in increased expression of CTSS mRNA] (PMID 29246445)
- Simvastatin inhibits the reaction [[the compound co-treated with Cholesterol, Dietary] results in increased expression of CTSS mRNA] (PMID 20835264)
- Simvastatin inhibits the reaction [[the compound co-treated with Cholesterol, Dietary] results in increased expression of CTSS protein] (PMID 20835264)
- [the compound co-treated with Dietary Sucrose co-treated with 9,10-Dimethyl-1,2-benzanthracene] results in increased expression of CTSZ protein (PMID 39910959)
- Rimonabant inhibits the reaction [the compound results in increased expression of CUL1 mRNA] (PMID 19030233)
- Rimonabant inhibits the reaction [the compound results in increased expression of CUL3 mRNA] (PMID 19030233)
- [the compound co-treated with Choline deficiency] results in increased expression of CX3CL1 protein (PMID 29246445)
- PANX1 gene mutant form inhibits the reaction [[the compound co-treated with Choline deficiency] results in increased expression of CX3CL1 protein] (PMID 29246445)
- Rimonabant inhibits the reaction [the compound results in increased expression of CXADR mRNA] (PMID 19030233)
- 2-(2,5-difluorophenyl)-5-(2-(methylsulfonyl)-2,6-dihydropyrrolo(3,4-c)pyrazol-5(4H)-yl)tetrahydro-2H-pyran-3-amine inhibits the reaction [the compound results in increased expression of CXCL1 protein] (PMID 34533252)
- [the compound co-treated with Choline deficiency] results in increased expression of CXCL1 protein (PMID 29246445)
- the compound promotes the reaction [arsenite results in increased expression of CXCL1 mRNA] (PMID 18296743)
- PANX1 gene mutant form inhibits the reaction [[the compound co-treated with Choline deficiency] results in increased expression of CXCL1 protein] (PMID 29246445)
- [Silver Compounds results in increased susceptibility to [the compound co-treated with Cholesterol, Dietary]] which results in increased expression of CXCL1 mRNA (PMID 34601004)
- [Silver Compounds results in increased susceptibility to [the compound co-treated with Cholesterol, Dietary]] which results in increased expression of CXCL1 protein (PMID 34601004)
- Sitagliptin Phosphate promotes the reaction [the compound results in increased expression of CXCL1 mRNA] (PMID 24534256)
- [the compound co-treated with Vinyl Chloride] results in increased secretion of CXCL10 protein (PMID 31774537)
- the compound promotes the reaction [Lead results in increased expression of CXCL10 mRNA] (PMID 34742682)
- [Dietary Sucrose co-treated with the compound] results in increased expression of CXCL10 mRNA (PMID 39084266)
- [Dietary Sucrose co-treated with the compound] results in increased expression of CXCL10 protein (PMID 39084266)
- Lead promotes the reaction [the compound results in increased expression of CXCL10 mRNA] (PMID 34742682)
- [Zinc co-treated with Nickel co-treated with Cobalt] affects the reaction [the compound affects the expression of CXCL10 mRNA] (PMID 23503329)
- CXCL12 protein inhibits the reaction [[the compound co-treated with Streptozocin] results in decreased expression of KLF15 protein] (PMID 34310909)
- CXCL12 protein inhibits the reaction [[the compound co-treated with Streptozocin] results in increased expression of FN1 protein] (PMID 34310909)
- CXCL12 protein inhibits the reaction [[the compound co-treated with Streptozocin] results in increased expression of TGFB1 protein] (PMID 34310909)
- KLF15 gene mutant form inhibits the reaction [CXCL12 protein inhibits the reaction [[the compound co-treated with Streptozocin] results in increased expression of FN1 protein]] (PMID 34310909)
- KLF15 gene mutant form inhibits the reaction [CXCL12 protein inhibits the reaction [[the compound co-treated with Streptozocin] results in increased expression of TGFB1 protein]] (PMID 34310909)
- [PANX1 gene mutant form affects the susceptibility to [the compound co-treated with Choline deficiency]] which results in decreased expression of CXCL12 protein (PMID 29246445)
- [the compound co-treated with Choline deficiency] results in increased expression of CXCL13 protein (PMID 29246445)
- PANX1 gene mutant form inhibits the reaction [[the compound co-treated with Choline deficiency] results in increased expression of CXCL13 protein] (PMID 29246445)
- 14-hydroxydocosahexaenoic acid inhibits the reaction [[the compound co-treated with Cholesterol, Dietary] promotes the reaction [Silver Compounds results in increased expression of CXCL2 mRNA]] (PMID 34601004)
- 14-hydroxydocosahexaenoic acid inhibits the reaction [[the compound co-treated with Cholesterol, Dietary] promotes the reaction [Silver Compounds results in increased expression of CXCL2 protein]] (PMID 34601004)
- 14-hydroxydocosahexaenoic acid inhibits the reaction [[Silver Compounds results in increased susceptibility to [the compound co-treated with Cholesterol, Dietary]] which results in increased expression of CXCL2 mRNA] (PMID 34601004)
- 14-hydroxydocosahexaenoic acid inhibits the reaction [[Silver Compounds results in increased susceptibility to [the compound co-treated with Cholesterol, Dietary]] which results in increased expression of CXCL2 protein] (PMID 34601004)
- 17-hydroxy-4,7,10,13,15,19-docosahexaenoic acid inhibits the reaction [[the compound co-treated with Cholesterol, Dietary] promotes the reaction [Silver Compounds results in increased expression of CXCL2 mRNA]] (PMID 34601004)
- 17-hydroxy-4,7,10,13,15,19-docosahexaenoic acid inhibits the reaction [[the compound co-treated with Cholesterol, Dietary] promotes the reaction [Silver Compounds results in increased expression of CXCL2 protein]] (PMID 34601004)
- 17-hydroxy-4,7,10,13,15,19-docosahexaenoic acid inhibits the reaction [[Silver Compounds results in increased susceptibility to [the compound co-treated with Cholesterol, Dietary]] which results in increased expression of CXCL2 mRNA] (PMID 34601004)
- 17-hydroxy-4,7,10,13,15,19-docosahexaenoic acid inhibits the reaction [[Silver Compounds results in increased susceptibility to [the compound co-treated with Cholesterol, Dietary]] which results in increased expression of CXCL2 protein] (PMID 34601004)
- 18(R)-hydroxyeicosapentaenoic acid inhibits the reaction [[the compound co-treated with Cholesterol, Dietary] promotes the reaction [Silver Compounds results in increased expression of CXCL2 mRNA]] (PMID 34601004)
- 18(R)-hydroxyeicosapentaenoic acid inhibits the reaction [[Silver Compounds results in increased susceptibility to [the compound co-treated with Cholesterol, Dietary]] which results in increased expression of CXCL2 mRNA] (PMID 34601004)
- argatroban affects the reaction [the compound results in increased expression of CXCL2 mRNA] (PMID 22841818)
- [the compound co-treated with Cholesterol, Dietary] promotes the reaction [Silver Compounds results in increased expression of CXCL2 mRNA] (PMID 34601004)
- [the compound co-treated with Cholesterol, Dietary] promotes the reaction [Silver Compounds results in increased expression of CXCL2 protein] (PMID 34601004)
- [the compound co-treated with Vinyl Chloride] results in increased secretion of CXCL2 protein (PMID 31774537)
- the compound promotes the reaction [arsenite results in increased expression of CXCL2 mRNA] (PMID 18296743)
- [Dietary Sucrose co-treated with the compound] results in increased expression of CXCL2 mRNA (PMID 39084266)
- [Ethanol co-treated with the compound co-treated with 5-aminoisoquinolinone] results in decreased expression of CXCL2 mRNA (PMID 27984176)
- [Ethanol co-treated with the compound co-treated with N-(oxo-5,6-dihydrophenanthridin-2-yl)-N,N-dimethylacetamide hydrochloride] results in decreased expression of CXCL2 mRNA (PMID 27984176)
- [Ethanol co-treated with the compound co-treated with olaparib] results in decreased expression of CXCL2 mRNA (PMID 27984176)
- [Silver Compounds results in increased susceptibility to [the compound co-treated with Cholesterol, Dietary]] which results in increased expression of CXCL2 mRNA (PMID 34601004)
- [Silver Compounds results in increased susceptibility to [the compound co-treated with Cholesterol, Dietary]] which results in increased expression of CXCL2 protein (PMID 34601004)
- [the compound co-treated with Choline deficiency] results in increased expression of CXCL5 protein (PMID 29246445)
- PANX1 gene mutant form inhibits the reaction [[the compound co-treated with Choline deficiency] results in increased expression of CXCL5 protein] (PMID 29246445)
- [the compound co-treated with Choline deficiency] results in increased expression of CXCL9 mRNA (PMID 29246445)
- PANX1 gene mutant form inhibits the reaction [[the compound co-treated with Choline deficiency] results in increased expression of CXCL9 mRNA] (PMID 29246445)
- Diethylhexyl Phthalate inhibits the reaction [[Streptozocin co-treated with the compound] results in increased expression of CYB561 mRNA] (PMID 33484791)
- [Streptozocin co-treated with the compound] results in increased expression of CYB561 mRNA (PMID 33484791)
- [the compound co-treated with Dietary Sucrose] results in decreased expression of CYB5R3 mRNA (PMID 28433925)
- [Cadmium co-treated with the compound] results in increased expression of CYBB protein (PMID 36084736)
- [Catechin co-treated with the compound] affects the expression of CYBB mRNA (PMID 25861419)
- [the compound co-treated with Choline deficiency] results in increased expression of CYBB mRNA (PMID 29246445)
- geraniol inhibits the reaction [the compound results in increased expression of CYBB protein] (PMID 27107694)
- PANX1 gene mutant form inhibits the reaction [[the compound co-treated with Choline deficiency] results in increased expression of CYBB mRNA] (PMID 29246445)
- [Plant Preparations co-treated with the compound] affects the expression of CYBB mRNA (PMID 25861419)
- celastrol inhibits the reaction [the compound results in decreased expression of CYCS mRNA] (PMID 35679966)
- [the compound co-treated with Dietary Sugars] results in decreased expression of CYCS mRNA (PMID 28611668)
- ginsenoside Rg3 inhibits the reaction [[Streptozocin co-treated with the compound] results in increased expression of CYCS protein] (PMID 39579577)
- [INT 131 co-treated with the compound co-treated with Dietary Sugars] results in increased expression of CYCS mRNA (PMID 28611668)
- INT 131 inhibits the reaction [[the compound co-treated with Dietary Sugars] results in decreased expression of CYCS mRNA] (PMID 28611668)
- [DUSP8 protein affects the susceptibility to the compound] which affects the expression of CYP11B1 mRNA (PMID 32780722)
- [Benzo(a)pyrene co-treated with the compound] results in increased expression of CYP1A1 mRNA (PMID 31730885)
- [Benzo(a)pyrene co-treated with the compound] results in increased expression of CYP1A1 protein (PMID 31730885)
- [the compound co-treated with Fructose] results in increased expression of CYP1A1 mRNA (PMID 26102010, 29416063)
- [the compound co-treated with Tobacco Smoke Pollution] results in increased activity of CYP1A1 protein (PMID 29688711)
- IL6 protein affects the reaction [the compound results in increased expression of CYP1A1 mRNA] (PMID 29177473)
- Streptozocin promotes the reaction [the compound results in decreased expression of CYP1A1 mRNA] (PMID 29382564)
- alpha-Tocopherol inhibits the reaction [[the compound co-treated with Fructose] results in increased expression of CYP1A2 mRNA] (PMID 26102010)
- Chlorpyrifos inhibits the reaction [the compound results in decreased expression of CYP1A2 mRNA] (PMID 29097212)
- [the compound co-treated with Dietary Sucrose] results in decreased expression of CYP1A2 mRNA (PMID 28433925)
- [the compound co-treated with Fructose] results in increased expression of CYP1A2 mRNA (PMID 26102010)
- [the compound co-treated with obeticholic acid] results in decreased expression of CYP1A2 mRNA (PMID 35267068)
- [the compound co-treated with obeticholic acid] results in decreased expression of CYP1A2 protein (PMID 35267068)
- [the compound co-treated with PX-102] results in decreased expression of CYP1A2 mRNA (PMID 35267068)
- [the compound co-treated with PX-102] results in decreased expression of CYP1A2 protein (PMID 35267068)
- [the compound co-treated with Tobacco Smoke Pollution] results in increased activity of CYP1A2 protein (PMID 29688711)
- [the compound results in increased susceptibility to Chlorpyrifos] which results in decreased expression of CYP1A2 mRNA (PMID 29935250)
- [Dietary Sucrose co-treated with the compound] results in decreased expression of CYP1A2 mRNA (PMID 30722647)
- [Streptozocin co-treated with the compound] results in decreased expression of CYP1A2 mRNA (PMID 29127188)
- tetrahydrocurcumin inhibits the reaction [[the compound co-treated with Fructose] results in increased expression of CYP1A2 mRNA] (PMID 26102010)
- [Dietary Sucrose co-treated with the compound co-treated with bisphenol A co-treated with Diethylhexyl Phthalate co-treated with Tetrachlorodibenzodioxin co-treated with 2,4,5,2',4',5'-hexachlorobiphenyl] results in decreased expression of CYP1A3 mRNA (PMID 30722647)
- [9,10-Dimethyl-1,2-benzanthracene co-treated with the compound] results in decreased expression of CYP1B1 mRNA (PMID 19750107)
- CYP1B1 protein affects the reaction [the compound affects the expression of KRT23] (PMID 27036855)
- CYP1B1 protein affects the reaction [the compound results in increased expression of INS1 protein] (PMID 27036855)
- CYP1B1 protein affects the reaction [the compound results in increased expression of LEP protein] (PMID 27036855)
- CYP1B1 protein results in increased susceptibility to the compound (PMID 27036855)
- [the compound co-treated with Fructose] results in increased expression of CYP1B1 mRNA (PMID 26102010)
- [the compound co-treated with Fructose] results in increased expression of CYP1B1 protein (PMID 26102010)
- [Tetrachlorodibenzodioxin co-treated with the compound] results in increased expression of CYP1B1 mRNA (PMID 20435547)
- tetrahydrocurcumin inhibits the reaction [[the compound co-treated with Fructose] results in increased expression of CYP1B1 mRNA] (PMID 26102010)
- tetrahydrocurcumin inhibits the reaction [[the compound co-treated with Fructose] results in increased expression of CYP1B1 protein] (PMID 26102010)
- [the compound co-treated with sodium arsenite] results in decreased expression of CYP26A1 mRNA (PMID 28283972)
- 3,4,3',4'-tetrachlorobiphenyl inhibits the reaction [the compound results in increased expression of CYP27A1 mRNA] (PMID 19467301)
- [Cholesterol deficiency co-treated with the compound] results in decreased expression of CYP27A1 mRNA (PMID 18356535)
- [the compound co-treated with Dietary Sucrose] results in decreased expression of CYP27A1 mRNA (PMID 28433925)
- [the compound co-treated with Streptozocin] results in decreased expression of CYP27A1 mRNA (PMID 29382564)
- [the compound co-treated with Tobacco Smoke Pollution] results in decreased activity of CYP27A1 protein (PMID 29688711)
- [the compound co-treated with Tobacco Smoke Pollution] results in increased activity of CYP2A12 protein (PMID 29688711)
- [the compound co-treated with Dietary Sucrose] results in increased expression of CYP2A22 mRNA (PMID 28433925)
- [Streptozocin co-treated with the compound co-treated with Diethylhexyl Phthalate] results in increased expression of CYP2A22 mRNA (PMID 33484791)
- [the compound co-treated with Dietary Sucrose] results in increased expression of CYP2A4 mRNA (PMID 28433925)
- Resveratrol inhibits the reaction [the compound affects the expression of CYP2A4 mRNA] (PMID 17086191)
- [Streptozocin co-treated with the compound co-treated with Diethylhexyl Phthalate] results in increased expression of CYP2A4 mRNA (PMID 33484791)
- [the compound co-treated with Tobacco Smoke Pollution] results in increased activity of CYP2A5 protein (PMID 29688711)
- NFE2L2 protein affects the reaction [the compound results in increased expression of CYP2A5 protein] (PMID 28555106)
- Resveratrol inhibits the reaction [the compound affects the expression of CYP2A5 mRNA] (PMID 17086191)
- 2,2',4,4'-tetrabromodiphenyl ether inhibits the reaction [the compound results in increased expression of CYP2B10 mRNA] (PMID 29523931)
- [the compound co-treated with 2-chloro-N-(4-chlorobiphenyl-2-yl)nicotinamide co-treated with Captan co-treated with Chlorpyrifos co-treated with thiacloprid co-treated with Thiophanate co-treated with Ziram] results in increased expression of CYP2B10 mRNA (PMID 32745781)
- [the compound co-treated with Dietary Sucrose] affects the expression of CYP2B10 mRNA (PMID 30722647)
- [the compound co-treated with Dietary Sucrose] affects the reaction [[bisphenol A co-treated with Diethylhexyl Phthalate co-treated with Tetrachlorodibenzodioxin co-treated with 2,4,5,2',4',5'-hexachlorobiphenyl] affects the expression of CYP2B10 mRNA] (PMID 30722647)
- [the compound co-treated with perfluoro-n-nonanoic acid] results in increased expression of CYP2B10 mRNA (PMID 33483757)
- [the compound co-treated with perfluorooctane sulfonic acid] results in increased expression of CYP2B10 mRNA (PMID 32979393, 33483757)
- [the compound co-treated with Quercetin] affects the expression of CYP2B10 mRNA (PMID 25047408)
- [the compound co-treated with Tobacco Smoke Pollution] results in increased activity of CYP2B10 protein (PMID 29688711)
- [the compound deficiency co-treated with systhane] results in increased expression of CYP2B10 mRNA (PMID 36511616)
- the compound inhibits the reaction [2,2',4,4'-tetrabromodiphenyl ether results in increased expression of CYP2B10 mRNA] (PMID 29523931)
- the compound inhibits the reaction [aroclor 1260 results in increased expression of CYP2B10 mRNA] (PMID 24998970)
- the compound promotes the reaction [Chlorpyrifos results in decreased expression of CYP2B10 mRNA] (PMID 29935250)
- [propiconazole affects the susceptibility to the compound] which affects the expression of CYP2B10 mRNA (PMID 39718591)
- Streptozocin promotes the reaction [the compound results in decreased expression of CYP2B10 mRNA] (PMID 29382564)
- [the compound co-treated with Quercetin] affects the expression of CYP2B13 mRNA (PMID 25047408)

Compound: Dietary Fats (MeSH D004041)
